Causal activity model. Organism: Homo sapiens.

1. neurohypophyseal hormone activity, enabled by OXT [PMID 15931222]
   input: OXTR [PMID 35241813]
   occurs in: extracellular region [GO_REF:0000024]
   part of: social behavior [PMID 15931222]
   directly positively regulates (+) step 3 (OXTR oxytocin receptor activity) [PMID 15931222]
2. protein serine/threonine kinase activity, enabled by PRKD1 [PMID 35104164]
   input: OXTR [PMID 35104164]
   part of: positive regulation of phospholipase C-activating G protein-coupled receptor signaling pathway [PMID 35104164]
   directly positively regulates (+) step 3 (OXTR oxytocin receptor activity) [PMID 35104164]
3. oxytocin receptor activity, enabled by OXTR [PMID 35241813]
   input: GNAQ [PMID 35241813]
   occurs in: plasma membrane [PMID 22069312]
   part of: phospholipase C-activating G protein-coupled receptor signaling pathway (part of social behavior) [PMID 35241813]
   directly positively regulates (+) step 4 (GNAQ G protein activity) [PMID 35241813]
4. G protein activity, enabled by GNAQ [PMID 37991948]
   occurs in: cytoplasmic side of plasma membrane [PMID 19001095]
   part of: phospholipase C-activating G protein-coupled receptor signaling pathway [PMID 37991948]
   directly positively regulates (+) step 5 (PLCB3 phosphatidylinositol-4,5-bisphosphate phospholipase C activity) [PMID 37991948]
5. phosphatidylinositol-4,5-bisphosphate phospholipase C activity, enabled by PLCB3 [PMID 9188725]
   occurs in: cytoplasm [PMID 29122926]
   output: 1D-myo-inositol 1,4,5-trisphosphate(6-) [PMID 9188725]; 1,2-diacyl-sn-glycerol [PMID 9188725]
   part of: phospholipase C-activating G protein-coupled receptor signaling pathway [PMID 20966218]

Gene products: GNAQ, OXT, OXTR, PLCB3, PRKD1

Model: OXTR phosphorylation by PRKD1 promotes G-alpha-q (phospholipase c-activating, IP3, DAG) signaling (Human).